RAD55-RAD57 complex
Organism: Saccharomyces cerevisiae S288C
Complex Portal accession: CPX-3139
Also called: Rhp55-Rhp57 complex
Assembly: Heterodimer

Role in the early stages of the homologous recombination DNA damage repair process. Recruited by the Shu complex (CPX-3087) to the sites of single-stranded DNA gaps left by replication-blocking lesions to complete error-free DNA-damage tolerance. Counteracts the anti-recombination activity of the SRS2 helicase (P12954) by associating with the RAD51 (P25454)-ssDNA filament, rendering it more stable than a nucleoprotein filament containing RAD51 alone. stimulates RAD51 filament assembly onto RPA-coated single-stranded DNA. The RAD51/RAD55-AD57 co-filament resists disruption by the SRS2 anti-recombinase by blocking SRS2 translocation. The complex is also involved in double-strand break repair.

Properties: RAD55-RAD57 exhibits a weak ATPase activity.

Gene Ontology: single-stranded DNA binding (GO:0003697); Rad51C-XRCC3 complex (GO:0033065); double-strand break repair (GO:0006302); error-free postreplication DNA repair (GO:0042275); positive regulation of single-strand break repair via homologous recombination (GO:1903112)

Components:
1. RAD57 (DNA repair protein RAD57, UniProt P25301), 1 copy
2. RAD55 (DNA repair protein RAD55, UniProt P38953), 1 copy

Evidence: physical interaction evidence used in manual assertion (ECO:0000353); intact:EBI-1150302
References: PMID 24339919, PMID 34573372